# QRFP receptor
Class: G protein-coupled receptor
Family: QRFP receptor
Genes: human QRFPR; mouse Qrfpr; rat Qrfpr

Ligands:
1. Endogenous: QRFP26 [Qrfp] (agonist, full agonist; rat; PMID 14657341)
2. Endogenous: QRFP26 [Qrfp] (agonist, full agonist, non-selective; pEC50 8.2; mouse; PMID 12714592)
3. Endogenous: QRFP26 (26RFa) [QRFP] (agonist, full agonist, non-selective; pEC50 8.1; human; PMID 12714592, 14657341)
4. Endogenous: QRFP43 [Qrfp] (agonist, full agonist, non-selective; pEC50 6.7-7.2; mouse; This range compares the A and B isoforms of mouse Qrfpr.; PMID 16648250)
5. Endogenous: QRFP43 (43RFa) [QRFP] (agonist, full agonist, non-selective; pEC50 6.9-8.6; human; PMID 16500002, 23396314)
6. LV-2172 (agonist; pEC50 6.8; human; PMID 22800498)
7. LV-2186 (agonist; pEC50 7.2; human; PMID 30358997)
8. LV-2211 (agonist; pEC50 6.5; human; PMID 34299587)
9. QRFP43 [Qrfp] (agonist, full agonist, non-selective; pEC50 7.6; human; PMID 16648250)
10. QRFP43 [Qrfp] (agonist, full agonist, non-selective; pEC50 7.0-7.2; mouse; This range compares the A and B isoforms of mouse Qrfpr.; PMID 16648250)
11. QRFP43 (43RFa) [QRFP] (agonist, full agonist, non-selective; pEC50 7.1-7.4; mouse; This range compares the A and B isoforms of mouse Qrfpr.; PMID 16648250)
12. QRFP43 (43RFa) [QRFP] (agonist, full agonist, non-selective; pIC50 7.8-9.3; rat; PMID 16648250, 12960173, 14657341)
13. [125I]26RFa (human) (agonist; human; PMID 17534937)
14. [125I]QRFP43 (human) (agonist, full agonist, non-selective; pKd 7.8-10.3; human; PMID 16648250, 12960173)
15. [125I]QRFP43 (human) (agonist, full agonist, non-selective; pIC50 7.4-7.5; mouse; This is the binding range comparing the A and B isoforms of mouse Qrfpr.; PMID 16648250)
16. compound 25e [PMID: 25875054] (antagonist, selective; pIC50 7.3; human; PMID 24937104, 25875054)